MNR2 (SGD:S000001547)
Organism: Saccharomyces cerevisiae S288C
Type: Gene Ontology causal activity model

Annotated activities:
- MNR2 has magnesium ion transmembrane transporter activity [PMID 19720860]
- MNR2 acts in intracellular magnesium ion homeostasis [PMID 19720860]
Other statements:
- MNR2 (located in fungal-type vacuole membrane) [PMID 19001347]
- MNR2 (located in fungal-type vacuole membrane) [PMID 19720860]
- MNR2 (located in fungal-type vacuole membrane) [PMID 26928762]
- MNR2 (located in vacuole-mitochondrion membrane contact site) [PMID 25026036]